Relations of Homo sapiens GPI in PathBank, through Pathway Commons
Pathway Commons derived these pairs by rule from the database's reactions. Any PMIDs belong to those reactions, and may not test the pair.

GPI catalyses a step that precedes the step catalysed by ISYNA1 [PMID 2241164, 8530082, 12941308, 19064002].